Organism: Novosphingobium aromaticivorans (strain ATCC 700278 / DSM 12444 / CCUG 56034 / CIP 105152 / NBRC 16084 / F199)

Sub-pathway: (S)-tetrahydrodipicolinate from L-aspartate
Step 3 of 4: 4-hydroxy-tetrahydrodipicolinate synthase, gene dapA (Saro_1443), UniProt Q2G8D6, EC 4.3.3.7
  L-aspartate 4-semialdehyde + pyruvate = (2S,4S)-4-hydroxy-2,3,4,5-tetrahydrodipicolinate + H2O + H(+) [RHEA:34171]
  Location: Cytoplasm
  Function: Catalyzes the condensation of (S)-aspartate-beta-semialdehyde [(S)-ASA] and pyruvate to 4-hydroxy-tetrahydrodipicolinate (HTPA).
  Evidence for the pathway: by sequence model

Sub-pathway: LL-2,6-diaminopimelate from (S)-tetrahydrodipicolinate (succinylase route)
Step 1 of 3: 2,3,4,5-tetrahydropyridine-2,6-dicarboxylate N-succinyltransferase, gene dapD (Saro_1835), UniProt Q2G798, EC 2.3.1.117
  (S)-2,3,4,5-tetrahydrodipicolinate + succinyl-CoA + H2O = (S)-2-succinylamino-6-oxoheptanedioate + CoA [RHEA:17325]
  Location: Cytoplasm
  Evidence for the pathway: by sequence model
Step 3 of 3: Succinyl-diaminopimelate desuccinylase, gene dapE (Saro_0581), UniProt Q2GAU5, EC 3.5.1.18
  N-succinyl-(2S,6S)-2,6-diaminopimelate + H2O = (2S,6S)-2,6-diaminopimelate + succinate [RHEA:22608]
  Cofactors: Zn(2+), Co(2+)
  Function: Catalyzes the hydrolysis of N-succinyl-L,L-diaminopimelic acid (SDAP), forming succinate and LL-2,6-diaminopimelate (DAP), an intermediate involved in the bacterial biosynthesis of lysine and meso-diaminopimelic acid, an essential component of bacterial cell walls.
  Evidence for the pathway: by sequence model

Pathway: L-lysine biosynthesis via DAP pathway (amino-acid biosynthesis) in Novosphingobium aromaticivorans (strain ATCC 700278 / DSM 12444 / CCUG 56034 / CIP 105152 / NBRC 16084 / F199).
